sporulation-specific protein 1
KEGG ortholog K12771
Symbol: SPS1
EC: 2.7.11.1

Pathways:
* Meiosis - yeast (map04113)

Genes in model organisms:
* Saccharomyces cerevisiae (budding yeast): SPS1
